# Transferred to 3.4.17.1
EC 3.4.12.2
Class: Hydrolases > Acting on peptide bonds (peptidases) > Peptidylamino-acid hydrolases or acylamino-acid hydrolases (deleted sub-subclass)

[Comment]
  Transferred entry: now EC 3.4.17.1, carboxypeptidase A

[History]
  EC 3.4.12.2 created 1972, deleted 1978
